MNXR188535: Nucleoside-triphosphatase (XTP)

Reaction: XTP (MNXM1102152) + H2O (WATER) = H(+) (MNXM1) + XDP (MNXM4133) + phosphate (MNXM9)
Mass and charge balanced.
Compounds:
- XTP (MNXM1102152; chebi:61314), C10H11N4O15P3, charge -4, SMILES O=C1NC(=O)C2=C(N1)N([C@@H]1O[C@H](COP(=O)([O-])OP(=O)([O-])OP(=O)([O-])[O-])[C@@H](O)[C@H]1O)C=N2
- H2O (WATER; mnx:WATER), H2O, charge 0, SMILES [H]O[H]
- H(+) (MNXM1; mnx:PROTON), H, charge 1, SMILES [H+]
- XDP (MNXM4133; chebi:59884), C10H11N4O12P2, charge -3, SMILES O=C1NC(=O)C2=C(N1)N([C@@H]1O[C@H](COP(=O)([O-])OP(=O)([O-])[O-])[C@@H](O)[C@H]1O)C=N2
- phosphate (MNXM9; chebi:43474), HO4P, charge -2, SMILES [H]OP(=O)([O-])[O-]
EC numbers: 3.6.1; 3.6.1.-; 3.6.1.15 (nucleoside-triphosphate phosphatase); 3.6.1.73 (inosine/xanthosine triphosphatase)

The same reaction in each source database:
- BiGG NTP12 (Nucleoside-triphosphatase (XTP)): H+ + Phosphate + XDP = H2O H2O + XTP
- KEGG R12589 (xanthosine 5'-triphosphate phosphohydrolase): XTP + H2O <=> XDP + Orthophosphate
- MetaCyc RXN0-5074: XTP + H2O => XDP + phosphate + H+
- Rhea 28406: XTP + H2O = XDP + phosphate + H(+)
- ModelSEED rxn09012 (RXN0-5074.c; nucleoside-triphosphatase (XTP)): H2O + XTP = Phosphate + H+ + XDP
